EC 6.2.1.35: ACP-SH:acetate ligase (BRENDA)
Reaction: ATP + acetate + an [acyl-carrier protein] = AMP + diphosphate + an acetyl-[acyl-carrier protein]
Class: Ligases > Forming carbon-sulfur bonds > Acid-thiol ligases
Synonyms: ACP-SH:acetate ligase, HS-acyl-carrier protein:acetate ligase, S01.274, [acyl-carrier protein]:acetate ligase
MetaCyc pathways: malonate degradation II (biotin-dependent)

Protein:
- Malonomonas rubra, Klebsiella pneumoniae [Berg 1996, Schmid 1996]

Substrates and products:
- catalytic mechanism of malonate decarboxylase and involvement of ACP-SH acetate:ligase; Klebsiella pneumoniae [Schmid 1996]
- acyl-carrier protein + acetate + ATP -> acetyl-acyl carrier protein + AMP + diphosphate (product: acyl carrier protein contains 2-(5-phosphoribosyl)-3-dephosphocoenzyme A as a prosthetic group); Malonomonas rubra [Berg 1996]

Inhibitors (-):
- not inhibitory: dithioerythritol, iodoacetate; Malonomonas rubra [Berg 1996]

Purification:
- during purification of the malonate decarboxylase complex, the ligase is separated from the decarboxylase by treatment with 1.5 M ammonium sulfate after the TSK-DEAE column; Klebsiella pneumoniae [Schmid 1996]

References:
[Berg 1996] Berg, M.; Hilbi, H.; Dimroth, P. The acyl carrier protein of malonate decarboxylase of Malonomonas rubra contains 2-(5"-phosphoribosyl)-3-dephosphocoenzyme A as a prosthetic group (1996), Biochemistry, 35, 4689-4696.
[Schmid 1996] Schmid, M.; Berg, M.; Hilbi, H.; Dimroth, P. Malonate decarboxylase of Klebsiella pneumoniae catalyses the turnover of acetyl and malonyl thioester residues on a coenzyme-A-like prosthetic group (1996), Eur. J. Biochem., 237, 221-228.